L-proline biosynthesis in Thermodesulfovibrio yellowstonii (strain ATCC 51303 / DSM 11347 / YP87)

Class: Amino-acid biosynthesis

Sub-pathway: L-glutamate 5-semialdehyde from L-glutamate
Step 2 of 2: Gamma-glutamyl phosphate reductase, gene proA (THEYE_A0790), UniProt B5YK66, EC 1.2.1.41
  L-glutamate 5-semialdehyde + phosphate + NADP(+) = L-glutamyl 5-phosphate + NADPH + H(+) [RHEA:19541]
  Location: Cytoplasm
  Evidence for the pathway: by sequence model
